phosphoribosyl 1,2-cyclic phosphate 1,2-diphosphodiesterase
EC 3.1.4.57
Class: Hydrolases > Acting on ester bonds > Phosphoric-diester hydrolases
Systematic name: 5-phospho-alpha-D-ribose 1,2-cyclic phosphate 1,2-diphosphophosphohydrolase
Also called: cyclic phosphate dihydrolase; phnPP (gene name)

## Reaction
(1) 5-phospho-alpha-D-ribose 1,2-cyclic phosphate + H2O = D-ribofuranose 2,5-bisphosphate
(2) D-ribofuranose 2,5-bisphosphate + H2O = D-ribofuranose 5-phosphate + phosphate

## Reactions in KEGG
alpha-D-Ribose 1,2-cyclic phosphate 5-phosphate + H2O <=> D-Ribose 2,5-bisphosphate (R10972)
D-Ribose 2,5-bisphosphate + H2O <=> D-Ribose 5-phosphate + Orthophosphate (R10973)

## Substrates
5-phospho-alpha-D-ribose 1,2-cyclic phosphate; H2O; D-ribofuranose 2,5-bisphosphate

## Products
D-ribofuranose 2,5-bisphosphate; D-ribofuranose 5-phosphate; phosphate

## Pathways
Phosphonate and phosphinate metabolism (map00440)

## Comment
The enzyme, characterized from the bacterium Eggerthella lenta, is involed in degradation of methylphosphonate.

## Orthologs
phosphoribosyl 1,2-cyclic phosphate 1,2-diphosphodiesterase (phnPP, K20859)

## History
EC 3.1.4.57 created 2014

## References
Ghodge SV et al. Discovery of a cyclic phosphodiesterase that catalyzes the sequential hydrolysis of both ester bonds to phosphorus. J Am Chem Soc 135:16360-3 (2013) PMID:24147537
